Target: KATNBL1
Organism: Homo sapiens
Identifier: Q9H079
Protein name: KATNB1-like protein 1

Regulation collected from pathway and interaction resources:
- Binding partners, no direction known: CA12 [HPRD, SPIKE; PMID 16169070, 17145710]; HAP1 [HPRD, SPIKE; PMID 16169070, 17145710]; KAT7 [HPRD, SPIKE; PMID 16169070, 17145710]; KATNA1 [HINT, IntAct; PMID 26496610, 26929214, 33961781]; KATNAL1 [HINT, HuRI, IntAct; PMID 26929214, 33961781, 25416956, 31515488, 32296183]; MFAP1 [HuRI, IntAct; PMID 25416956, 30886144, 32296183]

Intercellular roles and location: intracellular